Metabolic and epigenetic changes in the development of innate immune tolerance
Interactions between Innate Immune Memory and the Central Nervous System. Rafaela Rodrigues Valerio, et al. Neuroimmunomodulation. 2026;33(1). PMC13245947, F3

Metabolic and epigenetic changes in the development of innate immune tolerance. a Repeated exposure to an initial inflammatory stimulus, such as LPS, leads to the functional reprogramming of monocytes and macrophages, resulting in a state of tolerance. This process is characterized by the suppression of NF-κB pathway activation and a decreased expression of iNOS. Simultaneously, metabolic reprogramming occurs, featuring reduced glycolysis and an increased reliance on OXPHOS. This metabolic shift also involves intermediates from the TCA cycle, such as itaconate, as well as α-ketoglutarate. At the epigenetic level, there is a decline in markers associated with transcriptional activation in pro-inflammatory genes mediated by histone modifications (H3K27ac, H3K4ac, and H3K4me3), which leads to reduced gene transcription. These metabolic and epigenetic changes result in decreased production of pro-inflammatory cytokines and a relative increase in anti-inflammatory mediators. b Following a second stimulus, tolerant cells exhibit an attenuated yet functional inflammatory response, which is a hallmark of innate immune tolerance. Created using BioRender. iNOS, inducible nitric oxide synthase
